Cytomegalovirus Downregulates IRE1 to Repress the Unfolded Protein Response
Cytomegalovirus Downregulates IRE1 to Repress the Unfolded Protein Response. Sebastian Stahl, et al. PLoS Pathog. 2013 Aug;9(8):e1003544. PMC3738497, Figure 8

Accumulation of unfolded proteins in the ER leads to recruitment of chaperones such as BiP and activation of ER stress sensors such as IRE1. (A) IRE1 dimerizes, autophosphorylates itself, and activates an endoribonuclease activity, which mediates Xbp1 mRNA splicing. The XBP1s protein activates transcription of ERAD genes such as ERdj4. (B) MCMV M50 and HCMV UL50 interact with IRE1 and induce IRE1 degradation, thereby inhibiting the IRE1-XBP1 pathway shown in A. (C) Activated IRE1 can also cleave certain glycoprotein (gp)-encoding mRNAs and microRNAs. (D) Recruitment of TRAF2 by activated IRE1 can lead to JNK or caspase-12 activation and subsequent induction of apoptosis.
